MNXR114907: 2-dehydropantolactone reductase (flavin)

Reaction: (R)-pantolactone + Acceptor = 2-dehydropantolactone + a reduced two electron carrier
Not balanced or not checked.
Compounds:
- (R)-pantolactone (MNXM1966; chebi:16719), C6H10O3, charge 0, SMILES CC1(C)COC(=O)[C@@H]1O
- Acceptor (MNXM8975; keggC:C00028)
- 2-dehydropantolactone (MNXM2064; chebi:18395), C6H8O3, charge 0, SMILES CC1(C)COC(=O)C1=O
- a reduced two electron carrier (MNXM36; metacycM:Donor-H2), H4*, charge 0, SMILES [H][*]([H])([H])[H]
EC numbers: 1.1.99.27 ((R)-pantolactone dehydrogenase (flavin))

The same reaction in each source database:
- MetaCyc 1.1.99.27-RXN: (R)-pantolactone + an oxidized electron carrier = 2-dehydropantolactone + a reduced two electron carrier
- ModelSEED rxn16993 (2-dehydropantolactone reductase (flavin); (R)-pantolactone dehydrogenase (flavin); (R)-pantolactone:acceptor oxidoreductase (flavin-containing); (R)-pantoyllactone dehydrogenase (flavin); 1.1.99.27-RXN.c; 2-dehydropantoyl-lactone reductase (flavin)): (R)-Pantolactone + Acceptor = 2-Dehydropantolactone + Donor-H2
